Reaction: S-(Formylmethyl)glutathione <-> Thiodiacetic acid (SABIO-RK)
Pathways: Metabolism of xenobiotics by cytochrome P450
KEGG Reaction: R07114